ketogenesis

Organism: Homo sapiens
Source: HumanCyc 17.1

Identifier: PWY66-367
Synonyms: acetoacetate biosynthesis; ketone body synthesis
Pathway class: Other
Evidence: computational, experimental
References: PMID 8027038, 18668440, 10031425, 12364542, 14769483, 1196305, 9727714, 20491249, 17371050

Summary:
This pathway describes the synthesis of acetoacetate, D-2-hydroxybutyrate and acetone, which are collectively known as ketone bodies. Ketogenesis occurs primarily in the mitochondrial matrix of liver cells and is important for providing metabolic fuel for peripheral tissues, especially cardiac muscle and skeletal muscle under exertion. The brain normally uses only glucose as its energy source, but during starvation or glucose dysregulation ketone bodies serve as its primary fuel as fatty-acids can not pass the blood-brain barrier. Ketogenesis is the last step of lipid energy metabolism, a superpathway linking dietary lipids and adipose triglycerides to the TCA cycle and the respiratory chain. This pathway has three highly regulated control points, adipocyte lipolysis, mitochondrial fatty acid entry, and HMGCoA synthase [PMID 14769483] Acetoacetate is formed in three reactions: condensation of two molecules of acetyl-CoA by acetyl-CoA tranferase working in the reverse direction from its function as the final step in beta oxidation [PMID 17371050]; condensation of acetoacetyl-CoA with a third acetyl-CoA by HMG-CoA synthase [PMID 10031425]; and degradation of HMG-CoA to acetoacetate by HMG-CoA lyase [PMID 8027038]. Acetoacetate, a β-keto acid, undergoes spontaneous decarboxylation to acetone. The liver releases acetoacetate and D-3-hydroxybutyrate from mitochondria, via monocarboxylate transporter 1, into the bloodstream for distribution to peripheral tissues and brain where ketone body utilization occurs [PMID 18668440]. In a potentially life-threatening complication of diabetes mellitus (ketoacidosis) accumulation of these acids can lower blood pH beyond the normal buffering capacity and reduces the ability of hemoglobin to bind oxygen [PMID 20491249]. Also when acetoacetate is produced faster than it can be metabolized, a buildup of acetone results, giving the breath of diabetics with poorly controlled glucose levels a characteristic sweet smell [PMID 9727714]. Under normal conditions the acetyl-CoA starting material for ketogenesis is generated by beta-oxidation of fatty acids derived from triacylglycerols (TAG) which are metabolized in adipose tissue under the control of hormone-sensitive lipase [PMID 12364542]. This is balanced with gluconeogenesis I, by directing oxaloacetate out of mitochondria to the cytosol so that acetyl-CoA flux is shifted away from the TCA cycle III (animals), which requires oxaloacetate, and towards ketogenesis [PMID 1196305]. During starvation when TAG stores are reduced, certain amino acids can enter the ketogenesis pathway at different points; L-isoleucine (at acetyl-CoA), L-phenylalanine and L-tyrosine (at acetoacetyl-CoA), L-leucine (at HMG-CoA) and L-lysine and L-tryptophan (at acetoacetate).

Steps:
1. 2 acetyl-CoA <=> acetoacetyl-CoA + coenzyme A (EC 2.3.1.9; ACETYL-COA-ACETYLTRANSFER-RXN)
   enzyme: trifunctional enzyme beta subunit, mitochondrial precursor, encoded by HADHB; located in mitochondrion
   enzyme: acetyl-CoA acetyltransferase, encoded by ACAT1; activated by K+ (allosteric), Na+ (allosteric); evidence: experimental, PMID 17371050. Note: General Background Thiolases are ubiquitous and important enzymes. They function in both degradative and synthetic pathways. The degradative thiolases have a broad chain length specificity and are also termed 3-ketoacyl-CoA thiolases (EC 2.3.1.16), while the synthetic thiolases (EC 2.3.1.9), which can use only short chain fatty acyl-CoA molecules (maximally up to C4), are also known as acetoacetyl-CoA thiolases [PMID 17371050]. Some thiolases are dimers, but most thiolases are tetramers [PMID 16356722]. Mammalian tissues have at least four types of thiolases, which are found in different intracellular locations. cytosolic acetyl-CoA acetyltransferase catalyzes the formation of acetoacetyl-CoA, which is required for cholesterol biosynthesis (see mevalonate pathway I) [PMID 4156910]. Two types of mitochondrial thiolases have been identified: One is a broad-specificity mitochondrial 3-ketoacyl-CoA thiolase (EC 2.3.1.16) which is active towards short-, medium and long-chain fatty acyl-CoA, and catalyzes the last step of fatty acids β-oxidation (see fatty acid β-oxidation I). The other is a mitochondrial acetyl-CoA acetyltransferase, which seems to function in both ketone body and isoleucine metabolism [PMID 8487503]. The fourth enzyme is a peroxisomal 3-ketoacyl-CoA thiolase. Peroxisomes have their own discrete β-oxidation system [PMID 8993538, 627552]. About This Enyme The HS01167 gene encodes a mitochondrially localized tetrameric enzyme that catalyzes the reversible formation of acetoacetyl-CoA from two molecules of acetyl-CoA [PMID 1684944, 1351831]. The gene spans approximately 27 kb and contains 12 exons interrupted by 11 introns. The mitochondrial acetoacetyl-CoA thiolase is specific for acetoacetyl-CoA and 2-methylacetoacetyl-CoA [PMID 8487503], and has a broad tissue distribution [PMID 5725512]. The mitochondrial acetyl-CoA acetyltransferase is important in the pathways for the synthesis and degradation of ketone bodies as well as for the degradation of 2-methylacetoacetyl-CoA, which is degraded with a similar catalytic efficiency as acetoacetyl-CoA [PMID 17371050]. The enzyme is activated about 3-fold by K+ ions, which bind near the CoA binding site and the catalytic site. Another binding site binds Na+ ions [PMID 17371050]. Defects in the HS01167 gene are associated with the alpha-methylacetoaceticaciduria disorder, an inborn error of isoleucine catabolism characterized by urinary excretion of 2-methyl-3-hydroxybutyric acid, 2-methylacetoacetic acid, tiglylglycine, and butanone [PMID 1979337, 1715688].
   enzyme: acetyl-CoA acetyltransferase, encoded by ACAT2; evidence: experimental, PMID 15733928. Note: General Background Thiolases are ubiquitous and important enzymes. They function in both degradative and synthetic pathways. The degradative thiolases have a broad chain length specificity and are also termed 3-ketoacyl-CoA thiolases (EC 2.3.1.16), while the synthetic thiolases (EC 2.3.1.9), which can use only short chain fatty acyl-CoA molecules (maximally up to C4), are also known as acetoacetyl-CoA thiolases [PMID 17371050]. Some thiolases are dimers, but most thiolases are tetramers [PMID 16356722]. Mammalian tissues have at least four types of thiolases, which are found in different intracellular locations. cytosolic acetyl-CoA acetyltransferase catalyzes the formation of acetoacetyl-CoA, which is required for cholesterol biosynthesis (see mevalonate pathway I) [PMID 4156910]. Two types of mitochondrial thiolases have been identified: One is a broad-specificity mitochondrial 3-ketoacyl-CoA thiolase (EC 2.3.1.16) which is active towards short-, medium and long-chain fatty acyl-CoA, and catalyzes the last step of fatty acids β-oxidation (see fatty acid β-oxidation I). The other is a mitochondrial acetyl-CoA acetyltransferase, which seems to function in both ketone body and isoleucine metabolism [PMID 8487503]. The fourth enzyme is a peroxisomal 3-ketoacyl-CoA thiolase. Peroxisomes have their own discrete β-oxidation system [PMID 8993538, 627552]. About This Enyme cytosolic acetyl-CoA acetyltransferase is an enzyme involved in lipid metabolism. The HS04399 gene has been identified by sequencing a cDNA from liver [PMID 7911016] and localized to chromosome 6 [PMID 8812443]. A recombinant protein has been purified to homogeneity, and a high resolution crystal strucure was obtained [PMID 15733928]. The enzyme is a homotetramer of exact 222 symmetry. Reported patients with HS04399 deficiency have shown severe mental retardation and hypotonus [PMID 6150136]. The ACAT2 gene shows complementary overlapping with the 3-prime region of the TCP1 gene in both mouse and human. These genes are encoded on opposite strands of DNA, as well as in opposite transcriptional orientation [PMID 2475872].
2. acetoacetyl-CoA + H2O + acetyl-CoA => H+ + coenzyme A + (S)-3-hydroxy-3-methylglutaryl-CoA (EC 2.3.3.10; HYDROXYMETHYLGLUTARYL-COA-SYNTHASE-RXN)
   enzyme: hydroxymethylglutaryl-CoA synthase, encoded by HMGCS2; located in mitochondrial matrix; evidence: experimental, PMID 7893153. Note: The mitochondrial hydroxymethylglutaryl-CoA synthase catalyzes the first irreversible step in ketogenesis, condensing acetyl-CoA with acetoacetyl-CoA to form (S)-3-hydroxy-3-methylglutaryl-CoA (HMGCoA). This reaction represents the key enzymatic regulation of ketogenesis and is controled by succinylation of the enzyme and transcriptional regulation of the gene [PMID 10051425]. Transcription of HMGCoA Synthase is induced by fatty acids mediated by the peroxisome proliferator-activated receptor binding as a heterodimer together with retinoid X receptor to a nuclear receptor response element 104 base pairs upstream of the HMGCoA Synthase gene [PMID 7913466]. The human HMGCS2 gene has been cloned and sequenced revealing a protein of 508 amino acids with 60% homology to the cytosolic HMGCoA Synthase 1 protein [PMID 7851882, 7893153]. mitochondrial hydroxymethylglutaryl-CoA synthase contains a 40 amino acid N-terminal extension that encodes a mitochondrial targeting sequence. Mutations in this gene are known to cause a deficiency leading to severe hypoketotic hypoglycemia, mild hepatomegaly, or fatty liver, and a nondiagnostic pattern of urinary organic acids with increase of medium and short chain dicarboxylic acids [PMID 11479731, 11228257]. Structural and catalytic studies of mitochondrial hydroxymethylglutaryl-CoA synthase have demonstrated a three step ping-pong reaction involving a conserved Cys-His-Glu catalytic triad and an acyl-enzyme intermediate [PMID 20346956]. In the first step of acylation, His301 acts as a catalytic base for the Cys166 nucleophilic attack of the carbonyl carbon of Acetyl-CoA, releasing CoA [PMID 238985]. In the second, condensation step, the methyl group of acetyl-Cys interacts with Gly132 to form a carbanion, that attacks the distal carbonyl of the acetoacetyl-CoA substrate [PMID 10748155]. In the final step of hydrolysis, the enzyme-HMG-CoA intermediate is hydrolyzed to release the product and regenerate the cysteine. The resolved crystal structure supports this reaction mechanism and large region featuring a thiolase fold conserved among acyl-condensing enzymes. A smaller lower region contains several α-helices and β-strands that are unique among HMGCoA synthase enzymes. The interface between the two regions forms a tunnel containing the active site [PMID 20346956].
   enzyme: hydroxymethylglutaryl-CoA synthase, encoded by HMGCS1; evidence: experimental, PMID 7913309. Note: hydroxymethylglutaryl-CoA synthase catalyzes the condensation of acetyl-CoA with acetoacetyl-CoA to form (S)-3-hydroxy-3-methylglutaryl-CoA, an early stage in the synthesis of (R)-mevalonate, a precursor of cholesterol. The HS03634 gene has been cloned and sequenced [PMID 1358203]. The gene was expressed in E. coli, and the recombinant protein was purified and characterized [PMID 7913309]. The enzyme is a homodimer of 120 kDa. Catalysis proceeds by formation of a covalent acetyl-enzyme intermediate. Kinetic data suggest that the two substrates (acetyl-CoA and acetoacetyl-CoA) compete for binding to the same site.
3. (S)-3-hydroxy-3-methylglutaryl-CoA => acetoacetate + acetyl-CoA (EC 4.1.3.4; HYDROXYMETHYLGLUTARYL-COA-LYASE-RXN)
   enzyme: hydroxymethylglutaryl-CoA lyase, encoded by HMGCL; evidence: experimental, PMID 8027038. Note: This enzyme plays a critical role in ketogenesis and L-leucine catabolism and when mutated has been identified as the cause of a potentially lethal (20%) and rare (1/100k) autosomal recessive disorder, 3-hydroxy-3-methylglutaric aciduria [PMID 8440722]. The onset of an acute phase of the disease usually occurs in the first year post-natal, and frequently depends upon external factors such as fasting or acute illness [PMID 15164951]. 3-hydroxy-3-methylglutaric aciduria has been most frequently detected in people from Saudia Arabia and the Iberian peninsula with G122A and G109A mutations observed in 87% and 94% respectively [PMID 17692550]. The crystal structure of the enzyme has been solved as an active homodimer in a (βα)8-barrel structure with bound obligate divalent cation and the dicarboxylic acid 3-hydroxyglutarate--the hydrolysis product of the competitive inhibitor 3-hydroxyglutaryl-CoA which is required for crystallization of the human protein [PMID 16330550]. This structure has elucidated the functional relevance of several human mutations such as H233R, R41Q, D42H and D204N, which are required for active site function or enzyme stability. All clinically identified missense mutations cause a >95% decrease in enzyme activity, indicating that the disease appears in only very severe genotypes [PMID 19177531] Hydroxymethylglutaryl-CoA lyase degrades HMG-CoA to acetoacetate and acetyl-CoA in a mixed aldol-Claisen ester cleavage by a mechanism that is analogous to the reverse of citrate synthase [PMID 8798725]. Together with HMG-CoA synthase HMG-CoA lyase catalyzes the simple hydrolysis of acetoacetyl-CoA to acetoacetate in an indirect pathway that suggests an as yet unknown regulatory process. Two isoforms of HMG-CoA lyase which exhibit differential localization in mitochondria or peroxisomes are produced from a single gene on chromosome 1 [PMID 8102917]. The 298-amino acid mitochondrial form contains a 27 amino acid leader sequence which is targeted to and cleaved off in the mitochondria matrix. The 325 amino acids preprotein is also active, exists as a dimer [PMID 12464283] and is targeted with a CKL C-terminal tripeptide to peroxisomes, where it has no known function [PMID 7527399].
4. acetoacetate + H+ + NADH => (R)-3-hydroxybutanoate + NAD+ (EC 1.1.1.30; 3-HYDROXYBUTYRATE-DEHYDROGENASE-RXN)
   enzyme: 3-hydroxybutyrate dehydrogenase, encoded by BDH1; evidence: experimental, PMID 1639787. Note: D-beta-hydroxybutyrate dehydrogenase, mitochondrial is a member of the short-chain alcohol dehydrogenase superfamily and functions as a lipid requiring homotetramer bound to the inner mitochondrial membrane. The mature enzyme contains 297 amino acids and does not appear to contain any transmembrane domains. However, the purified protein can insert unidirectionally into a lipid bilayer and enzymatic activity can be reconstitiuted by addition of phosphatidylcholine containing vesicles [PMID 8679568]. This protein has a specific requirement of phosphatidylcholine for allosteric activation of enzymatic function and has been used as a prototype for the study of lipid-requiring enzymes [PMID 1639787]. The N-terminal two-thirds of the enzyme contains conserved coenzyme binding and active site residues and exhibits a predicted secondary structure of alternating α-helices and β-sheets [PMID 1639787]. The C-terminal portion is predicted to contain lipid binding and substrate recogniiton sequence and deletion of the 12 C-terminal amino acids eliminates enzymatic function [PMID 8679568]. Chimeric proteins generated using amino acids 195-297 of D-beta-hydroxybutyrate dehydrogenase, mitochondrial are selectively targeted to phosphatidylcholine containing vesicles [PMID 11009606]. D-beta-hydroxybutyrate dehydrogenase, mitochondrial catalyzes the formation of D-beta hydroxybutyrate in the final step of ketogenesis in hepatocytes. This reaction is reversible, so the enzyme also converts 3-hydroxybutyrate to acetoacetate, but the next step in ketolysis is catalyzed by Succinyl-CoA:3-ketoacid-coenzyme A transferase 1, mitochondrial which is not found in liver; thus ketolysis only proceeds in peripheral tissues which use these compounds as fuel, notably heart, muscle and brain.
5. acetoacetate + H+ => acetone + CO2 (EC 4.1.1.4; ACETOACETATE-DECARBOXYLASE-RXN)
   enzyme: acetoacetate decarboxylase, gene not recorded; evidence: experimental, PMID 4624981. Note: While the enzyme has not been purified from human tissue, the activity was shown to be present in human blood serum, and located in the albumin fraction [PMID 4624981]. The researchers found the following: (I) an optimal activity at pH = 4.5 (2) a low substrate affinity (Ki = 4μM) (3) a temperature coefficient (Q10) of 2.5 in the range 20-40 ° C (4) heat instability at 80° C (5) loss of activity by denaturation with HgCl2 (6) inhibition of enzyme activity by iodoacetate and urea (7) activation of enzyme activity by lactoflavin
   follows step 3

Genes (8): HADHB, ACAT1, ACAT2, HMGCS2, HMGCS1, HMGCL, BDH1, BDH2
